Pathway figure: Anti-inflammatory function of tumor necrosis factor receptor-associated factor (TRAF)2 and TRAF3 in toll-like receptor (TLR) signaling pathway
Paper: Tumor Necrosis Factor Receptor-Associated Factor Regulation of Nuclear Factor κB and Mitogen-Activated Protein Kinase Pathways. Jian-Hong Shi, et al. Front Immunol. 2018;9:1849. PMC6094638, F3
Possible Homo sapiens genes, matched automatically to the figure's text: MYD88, TRAF6, TRAF3, PELI1, TAB1, TAB2, TAB3, IRF5, RELA, TRAF2

Caption: Anti-inflammatory function of tumor necrosis factor receptor-associated factor (TRAF)2 and TRAF3 in toll-like receptor (TLR) signaling pathway. In responds to TLR stimulation, TRAF6 is recruited to the MyD88 signaling complex. Upon activation, the TRAF6 complex relocates from the plasma membrane to the cytoplasm, a signaling step required for activation of the downstream nuclear factor κB and mitogen-activated protein kinase (MAPK) pathways. TRAF3 negatively regulates TLR-stimulated proinflammatory cytokine induction via two potential mechanisms. The first is to target the MyD88–TRAF6 complex and prevents the relocation of TRAF6 to the cytoplasm, and the second is to function together TRAF2 and cIAPs to mediate ubiquitin-dependent degradation of two major proinflammatory transcription factors, c-Rel and interferon regulatory factor 5 (IRF5). TLR signaling temporarily overrides the negative signaling function of TRAF3 by inducing TRAF3 proteolysis. In this process, TRAF6 activates cIAPs (cIAP1 and cIAP2) through K63 ubiquitination, which in turn function as E3 ubiquitin ligases to mediate K48-linked ubiquitination and proteolysis of TRAF3. In microglia, Peli1 appears to cooperate with TRAF6 or function downstream of TRAF6 to mediate cIAP activation.
